NAE1: innate immunity interactions
Curated in InnateDB. Organism: Homo sapiens.

- NEDD8 physically associates with NAE1 (physical association). anti tag coimmunoprecipitation, epithelial cell, embryonic kidney cell line, PMID 21145461